Left side:
- a ganglioside SM1a [β-D-galactosyl-(1→3)-N-acetyl-β-D-galactosaminyl-(1→4)-(SO3)-3-β-D-galactosyl-(1→4)-β-D-glucosyl-(1↔1')-ceramide(1−)]: CHEBI:142153; formula C30H49N2O26SR2, charge -1; SMILES [1*][C@@H](O)[C@H](CO[C@@H]1O[C@H](CO)[C@@H](O[C@@H]2O[C@H](CO)[C@H](O[C@@H]3O[C@H](CO)[C@H](O)[C@H](O[C@@H]4O[C@H](CO)[C@H](O)[C@H](O)[C@H]4O)[C@H]3NC(C)=O)[C@H](OS(=O)(=O)[O-])[C@H]2O)[C@H](O)[C@H]1O)NC([2*])=O
- 3'-phosphoadenylyl sulfate [3'-phosphonato-5'-adenylyl sulfate(4−)]: CHEBI:58339; formula C10H11N5O13P2S, charge -4; SMILES Nc1ncnc2c1ncn2[C@@H]1O[C@H](COP(=O)([O-])OS(=O)(=O)[O-])[C@@H](OP(=O)([O-])[O-])[C@H]1O
Right side:
- a ganglioside SB1a [3-O-sulfo-β-D-galactosyl-(1→3)-N-acetyl-β-D-galactosaminyl-(1→4)-(3-O-sulfo)-β-D-galactosyl-(1→4)-β-D-glucosyl-(1↔1')-ceramide(2−)]: CHEBI:142171; formula C30H48N2O29S2R2, charge -2; SMILES [1*][C@@H](O)[C@H](CO[C@@H]1O[C@H](CO)[C@@H](O[C@@H]2O[C@H](CO)[C@H](O[C@@H]3O[C@H](CO)[C@H](O)[C@H](O[C@@H]4O[C@H](CO)[C@H](O)[C@H](OS(=O)(=O)[O-])[C@H]4O)[C@H]3NC(C)=O)[C@H](OS(=O)(=O)[O-])[C@H]2O)[C@H](O)[C@H]1O)NC([2*])=O
- adenosine 3',5'-bisphosphate [adenosine 3',5'-bismonophosphate(4−)]: CHEBI:58343; formula C10H11N5O10P2, charge -4; SMILES Nc1ncnc2c1ncn2[C@@H]1O[C@H](COP(=O)([O-])[O-])[C@@H](OP(=O)([O-])[O-])[C@H]1O
- H(+) [hydron]: CHEBI:15378; formula H, charge 1; SMILES [H+]
Reaction SMILES (left to right): [1*][C@@H](O)[C@H](CO[C@@H]1O[C@H](CO)[C@@H](O[C@@H]2O[C@H](CO)[C@H](O[C@@H]3O[C@H](CO)[C@H](O)[C@H](O[C@@H]4O[C@H](CO)[C@H](O)[C@H](O)[C@H]4O)[C@H]3NC(C)=O)[C@H](OS(=O)(=O)[O-])[C@H]2O)[C@H](O)[C@H]1O)NC([2*])=O.NC1=NC=NC2=C1N=CN2[C@@H]1O[C@H](COP(=O)([O-])OS(=O)(=O)[O-])[C@@H](OP(=O)([O-])[O-])[C@H]1O>>[1*][C@@H](O)[C@H](CO[C@@H]1O[C@H](CO)[C@@H](O[C@@H]2O[C@H](CO)[C@H](O[C@@H]3O[C@H](CO)[C@H](O)[C@H](O[C@@H]4O[C@H](CO)[C@H](O)[C@H](OS(=O)(=O)[O-])[C@H]4O)[C@H]3NC(C)=O)[C@H](OS(=O)(=O)[O-])[C@H]2O)[C@H](O)[C@H]1O)NC([2*])=O.NC1=NC=NC2=C1N=CN2[C@@H]1O[C@H](COP(=O)([O-])[O-])[C@@H](OP(=O)([O-])[O-])[C@H]1O.[H+]
Status: preliminary, chemically balanced.

These participants make up RHEA:79207: a ganglioside SM1a + 3'-phosphoadenylyl sulfate = a ganglioside SB1a + adenosine 3',5'-bisphosphate + H(+)
Comment: Both compounds have been experimentally shown but not their conversion. Based on the galactosyl-sulfotransferase catalytic activity of enzymes such as GAL3ST1 (Q99999) we infer this reaction takes place.
General form of 1 reaction(s):
- a ganglioside SM1a (d18:1(4E)) + 3'-phosphoadenylyl sulfate = a ganglioside SB1a (d18:1(4E)) + adenosine 3',5'-bisphosphate + H(+) (RHEA:80123)
